1-Octanol (cpd00562) in ModelSEED biochemistry

formula C8H18O, charge 0, mass 130.0; SMILES CCCCCCCCO; InChIKey KBPLFHHGFOOTCA-UHFFFAOYSA-N

Synonyms: 1-Oktanol; 1-hydroxyoctane; N-octanol; N-octyl-alcohol; OCTAN-1-OL; capryl alcohol; caprylic alcohol; n-heptyl carbinol

KEGG C00756; MetaCyc OCTANOL; ChEBI 16188

Formed in:
- O2 + Octane + Reduced rubredoxin <=> H2O + 1-Octanol + Oxidized rubredoxin (rxn06268, EC 1.14.15.3)
- NADH + O2 + H+ + Octane => H2O + NAD + 1-Octanol (rxn12233)
- O2 + 2 H+ + Octane + Reduced-Rubredoxins <=> H2O + 1-Octanol + Oxidized-Rubredoxins (rxn19133, EC 1.14.15.3)
- O2 + 2 H+ + Octane + 2 Reduced-Rubredoxins <=> H2O + 1-Octanol + 2 Oxidized-Rubredoxins (rxn43397, EC 1.14.15.3)
- O2 + 2 H+ + Octane + 2 Reduced rubredoxin <=> H2O + 1-Octanol + 2 Oxidized rubredoxin (rxn49275)
- Chenodiol + 1-O-n-octyl-beta-D-glucopyranoside <=> 1-Octanol + beta-D-glucosyl-(1->3)-O-chenodeoxycholate (rxn54613)
Consumed in:
- NAD + 1-Octanol <=> NADH + H+ + 1-Octanal (rxn02066, EC 1.1.1.73)
- 1-Octanol + Acceptor <=> 1-Octanal + Donor-H2 (rxn20682, EC 1.1.99.-)
- NADP + 1-Octanol <=> NADPH + H+ + 1-Octanal (rxn36054, EC 1.1.1.71)
- NADP + 1-Octanol => NADPH + 9 H+ + alpha-Tolualdehyde (rxn36328, EC 1.1.1.71)
- NAD + 1-Octanol => NADH + 9 H+ + alpha-Tolualdehyde (rxn36329, EC 1.1.1.71)
- Palmitoyl-CoA + 1-Octanol <=> CoA + octyl hexadecanoyl (rxn51847)
- Acetyl-CoA + 1-Octanol <=> CoA + octyl acetate (rxn55727)
- Benzoyl-CoA + 1-Octanol <=> CoA + octyl benzoate (rxn55754)
- O2 + 1-Octanol => H2O2 + 1-Octanal (rxn56721)